Data on one enzyme class from the literature (BRENDA) (part 3 of 6)

KM (continued):
- 0.0163 mM for cob(II)inamide (wild type enzyme, pH and temperature not specified in the publication); Salmonella enterica [Pallares 2014]
- 0.0172 mM for ATP (mutant S68F, in presence of 0.05 mM cob(I)alamin); Homo sapiens [Fan 2008]
- 0.0198 mM for ATP (pH 8.0, 37°C, recombinant full length wild-type enzyme); Salmonella enterica [Johnson 2004]
- 0.0203 mM for ATP (mutant G97R, in presence of 0.05 mM cob(I)alamin); Homo sapiens [Fan 2008]
- 0.0205 mM for ATP (mutant D64G, in presence of 0.05 mM cob(I)alamin); Homo sapiens [Fan 2008]
- 0.0254 mM for ATP (wild type enzyme, pH and temperature not specified in the publication); Salmonella enterica [Pallares 2014]
- 0.026 mM for ATP (pH 8.0, 25°C, recombinant CobA mutant W93H); Salmonella enterica [Moore 2012]
- 0.028 mM for cob(II)alamin (mutant F112W, Co2+ assay); Limosilactobacillus reuteri [Mera 2009]
- 0.03 mM for ATP (pH 8.0, 25°C, recombinant CobA mutant W93F); Salmonella enterica [Moore 2012]
- 0.0302 mM for cob(I)alamin (mutant F83S, in presence of 0.5 mM ATP); Homo sapiens [Fan 2008]
- 0.034 mM for cob(II)alamin (mutant F112Y, Co2+ assay); Limosilactobacillus reuteri [Mera 2009]
- 0.0346 mM for ATP (mutant F112A, Co+ assay); Limosilactobacillus reuteri [Mera 2009]
- 0.0459 mM for ATP (mutant R76G, in presence of 0.05 mM cob(I)alamin); Homo sapiens [Fan 2008]
- 0.053 mM for cob(II)alamin (mutant F112H, Co2+ assay); Limosilactobacillus reuteri [Mera 2009]
- 0.06 mM for cob(I)alamin (pH 8.0, 37°C, recombinant GST-tagged mutant R191W); Homo sapiens [Zhang 2006]
- 0.073 mM for ATP (mutant F112W, Co2+ assay); Limosilactobacillus reuteri [Mera 2009]
- 0.0877 mM for ATP (mutant S126L, in presence of 0.05 mM cob(I)alamin); Homo sapiens [Fan 2008]
- 0.094 mM for ATP (mutant F112Y, Co2+ assay); Limosilactobacillus reuteri [Mera 2009]
- 0.0961 mM for ATP (mutant F163A, Co2+ assay); Limosilactobacillus reuteri [Mera 2009]
- 0.11 mM for ATP; Thermoplasma acidophilum [Saridakis 2004]
- 0.11 mM for ATP (+/- 0.01); Thermoplasma acidophilum [Saridakis 2004]
- 0.11 mM for ATP (pH 8.0, 70°C, wild-type enzyme, in presence of Mg2+); Thermoplasma acidophilum [Saridakis 2004]
- 0.11 mM for Mg2+ (pH 8.0, 70°C, wild-type enzyme); Thermoplasma acidophilum [Saridakis 2004]
- 0.11 mM for Mn2+ (pH 8.0, 70°C, wild-type enzyme); Thermoplasma acidophilum [Saridakis 2004]
- 0.134 mM for cob(II)alamin (mutant F163A, Co2+ assay); Limosilactobacillus reuteri [Mera 2009]
- 0.14 mM for dATP; Thermoplasma acidophilum [Saridakis 2004]
- 0.14 mM for dATP (+/- 0.02); Thermoplasma acidophilum [Saridakis 2004]
- 0.14 mM for dATP (pH 8.0, 70°C, wild-type enzyme, in presence of Mg2+); Thermoplasma acidophilum [Saridakis 2004]
- 0.215 mM for ATP (mutant F83S, in presence of 0.05 mM cob(I)alamin); Homo sapiens [Fan 2008]
- 0.25 mM for ATP; Serratia plymuthica [Sato 1984]
- 0.27 mM for Co2+ (pH 8.0, 70°C, wild-type enzyme); Thermoplasma acidophilum [Saridakis 2004]
- 0.32 mM for ATP (pH 8.0, 37°C, recombinant GST-tagged mutant R191W); Homo sapiens [Zhang 2006]
- 0.33 mM for ATP (pH 8.0, 70°C, mutant R124A, in presence of Mg2+); Thermoplasma acidophilum [Saridakis 2004]
- 1.16 mM for GTP; Limosilactobacillus reuteri [Mera 2007]
- 1.3 mM for ATP (pH 8.0, 37°C); Lactobacillus leichmannii [Beck 1980]
- 22 mM for CTP; Limosilactobacillus reuteri [Mera 2007]
- 29 mM for ITP; Limosilactobacillus reuteri [Mera 2007]
- 40 mM for UTP; Limosilactobacillus reuteri [Mera 2007]

kcat:
- adenosylation of cobalamin and cobinamide (lacking dimethylbenzimidazole moiety) at similar rates; Limosilactobacillus reuteri [St Maurice 2008]
- kcat of N-terminal octa-His tagged enzyme is 58% of native or C-terminal tagged enzyme possibly due to interference of N-terminal tag with base-off transition of adenosylcobalamin by the enzyme; Homo sapiens [Fan 2008]
- mutations in conserved regions E84-S94 and R186-R194 lead to abolished enzymatic activity and support their implication in the enzymes active site; Homo sapiens [Fan 2008]
- recombinant truncated enzyme versions; Salmonella enterica [Johnson 2004]
- wild-type, decreased kcat for CTP and UTP relative to ATP; Limosilactobacillus reuteri [Mera 2007]
- wild-type, kcat for GTP and ITP is not decreased relative to ATP; Limosilactobacillus reuteri [Mera 2007]
- 0.00038 s-1 for ATP (mutant F112H, Co+ assay); Limosilactobacillus reuteri [Mera 2009]
- 0.00041 s-1 for cob(I)alamin (mutant R132K); Limosilactobacillus reuteri [Mera 2007]
- 0.00042 s-1 for cob(I)alamin (mutant F112H, Co+ assay); Limosilactobacillus reuteri [Mera 2009]
- 0.0005 s-1 for ATP (mutant F112H, Co2+ assay); Limosilactobacillus reuteri [Mera 2009]
- 0.00065 s-1 for cob(I)alamin (mutant D35R/R128D, at subsaturating concentrations of ATP 30 mM ATP and 0.02 mM cob(I)alamin); Limosilactobacillus reuteri [Mera 2007]
- 0.00067 s-1 for cob(II)alamin (mutant F112H, Co2+ assay); Limosilactobacillus reuteri [Mera 2009]
- 0.0016 s-1 for ATP (mutant F112Y, Co+ assay); Limosilactobacillus reuteri [Mera 2009]
- 0.0017 s-1 for cob(I)alamin (mutant F112Y, Co+ assay); Limosilactobacillus reuteri [Mera 2009]
- 0.0018 s-1 for ATP (mutant F112W, Co+ assay); Limosilactobacillus reuteri [Mera 2009]
- 0.00195 s-1 for UTP; Limosilactobacillus reuteri [Mera 2007]
- 0.002 s-1 for cob(I)alamin (mutant F112W, Co+ assay); Limosilactobacillus reuteri [Mera 2009]
- 0.0023 s-1 for ATP (mutant F112Y, Co2+ assay); Limosilactobacillus reuteri [Mera 2009]
- 0.0024 s-1 for cob(I)alamin (mutant D35E/R128K); Limosilactobacillus reuteri [Mera 2007]
- 0.0027 s-1 for cob(II)alamin (mutant F112Y, Co2+ assay); Limosilactobacillus reuteri [Mera 2009]
- 0.0028 s-1 for ATP (mutant F112W, Co2+ assay); Limosilactobacillus reuteri [Mera 2009]
- 0.0032 s-1 for cob(II)alamin (mutant F112W, Co2+ assay); Limosilactobacillus reuteri [Mera 2009]
- 0.0038 s-1 for ATP (mutant S129A); Limosilactobacillus reuteri [Mera 2007]
- 0.004 s-1 for cob(I)alamin (pH 8.0, 25°C, recombinant CobA mutant F91W/W93F); Salmonella enterica [Moore 2012]
- 0.0051 s-1 for 2'-deoxy-ATP; Limosilactobacillus reuteri [Mera 2007]
- 0.0056 s-1 for ATP (mutant F112A, Co+ assay); Limosilactobacillus reuteri [Mera 2009]
- 0.0062 s-1 for ATP (mutant R128K); Limosilactobacillus reuteri [Mera 2007]
- 0.0066 s-1 for cob(I)alamin (mutant F112A, Co+ assay); Limosilactobacillus reuteri [Mera 2009]
- 0.0067 s-1 for ATP (wild type enzyme, pH and temperature not specified in the publication); Salmonella enterica [Pallares 2014]
- 0.0068 s-1 for cob(I)alamin (mutant D35N); Limosilactobacillus reuteri [Mera 2007]
- 0.0077 s-1 for cob(II)inamide (wild type enzyme, pH and temperature not specified in the publication); Salmonella enterica [Pallares 2014]
- 0.008 s-1 for ATP (pH 8.0, 25°C, recombinant CobA mutant F91A/W93D); Salmonella enterica [Moore 2012]
- 0.0084 s-1 for ATP (mutant R132K); Limosilactobacillus reuteri [Mera 2007]
- 0.0086 s-1 for CTP; Limosilactobacillus reuteri [Mera 2007]
- 0.009 s-1 for cob(I)alamin (pH 8.0, 25°C, recombinant CobA mutant W93F); Salmonella enterica [Moore 2012]
- 0.009 s-1 for cob(I)alamin (pH 8.0, 25°C, recombinant CobA mutant W93Y); Salmonella enterica [Moore 2012]
- 0.01 s-1 for ATP (pH 8.0, 25°C, recombinant CobA mutant F91W/W93F); Salmonella enterica [Moore 2012]
- 0.01 s-1 for ATP (pH 8.0, 25°C, recombinant CobA mutant W93F); Salmonella enterica [Moore 2012]
- 0.01 s-1 for cob(I)alamin (pH 8.0, 25°C, recombinant CobA mutant F91A/W93D); Salmonella enterica [Moore 2012]
- 0.011 s-1 for cob(I)alamin (mutant R128K); Limosilactobacillus reuteri [Mera 2007]
- 0.011 s-1 for cob(I)alamin (pH 8.0, 37°C, recombinant GST-tagged mutant R191W); Homo sapiens [Zhang 2006]
- 0.014 s-1 for ATP (mutant F187A, Co2+ assay); Limosilactobacillus reuteri [Mera 2009]
- 0.014 s-1 for cob(I)alamin (mutant D35N/R128K); Limosilactobacillus reuteri [Mera 2007]
- 0.015 s-1 for ATP (mutant F163A, Co+ assay); Limosilactobacillus reuteri [Mera 2009]
- 0.015 s-1 for ATP (mutant F163A, Co2+ assay); Limosilactobacillus reuteri [Mera 2009]
- 0.015 s-1 for cob(I)alamin (mutant F163A, Co+ assay); Limosilactobacillus reuteri [Mera 2009]
- 0.015 s-1 for cob(I)alamin (mutant S129A); Limosilactobacillus reuteri [Mera 2007]
- 0.015 s-1 for cob(II)alamin (mutant F187A, Co2+ assay); Limosilactobacillus reuteri [Mera 2009]
- 0.017 s-1 for ATP (mutant DELTAS183, Co2+ assay); Limosilactobacillus reuteri [Mera 2009]
- 0.018 s-1 for cob(I)alamin (mutant F187A, Co+ assay); Limosilactobacillus reuteri [Mera 2009]
- 0.018 s-1 for cob(II)alamin (mutant DELTAS183, Co2+ assay); Limosilactobacillus reuteri [Mera 2009]
- 0.019 s-1 for ITP; Limosilactobacillus reuteri [Mera 2007]
- 0.02 s-1 for ATP (pH 8.0, 25°C, recombinant CobA mutant F91A); Salmonella enterica [Moore 2012]
- 0.02 s-1 for ATP (pH 8.0, 25°C, recombinant CobA mutant F91H); Salmonella enterica [Moore 2012]
- 0.02 s-1 for cob(I)alamin (mutant DELTAS183, Co+ assay); Limosilactobacillus reuteri [Mera 2009]
- 0.02 s-1 for cob(I)alamin (pH 8.0, 25°C, recombinant CobA mutant F91A); Salmonella enterica [Moore 2012]
- 0.02 s-1 for cob(I)alamin (pH 8.0, 25°C, recombinant CobA mutant F91H); Salmonella enterica [Moore 2012]
- 0.02 s-1 for cob(I)inamide; Limosilactobacillus reuteri [Park 2008b]
- 0.021 s-1 for ATP (mutant F187A, Co+ assay); Limosilactobacillus reuteri [Mera 2009]
- 0.021 s-1 for GTP; Limosilactobacillus reuteri [Mera 2007]
- 0.023 s-1 for ATP (mutant DELTAS183, Co+ assay); Limosilactobacillus reuteri [Mera 2009]
- 0.024 s-1 for cob(I)alamin; Limosilactobacillus reuteri [Mera 2007, Park 2008b]
- 0.024 s-1 for cob(I)alamin (wild-type, Co+ assay); Limosilactobacillus reuteri [Mera 2009]
- 0.025 s-1 for ATP; Limosilactobacillus reuteri [St.Maurice 2007]
- 0.025 s-1 for cob(I)alamin; Limosilactobacillus reuteri [St.Maurice 2007]
- 0.026 s-1 for ATP; Limosilactobacillus reuteri [Mera 2007]
- 0.026 s-1 for ATP (wild-type, Co+ assay); Limosilactobacillus reuteri [Mera 2009]
- 0.027 s-1 for cob(II)alamin (mutant F163A, Co2+ assay); Limosilactobacillus reuteri [Mera 2009]
- 0.029 s-1 for ATP (wild-type, Co2+ assay); Limosilactobacillus reuteri [Mera 2009]
- 0.03 s-1 for ATP (pH 7.0, 37°C, recombinant enzyme); Salmonella enterica [Buan 2006b]
- 0.037 s-1 for cob(I)alamin (pH 8.0, 37°C, recombinant wild-type GST-tagged enzyme); Homo sapiens [Zhang 2006]
- 0.038 s-1 for cob(II)alamin (wild-type, Co2+ assay); Limosilactobacillus reuteri [Mera 2009]
- 0.04 s-1 for ATP (pH 8.0, 25°C, recombinant CobA mutant W93A); Salmonella enterica [Moore 2012]
- 0.05 s-1 for ATP (pH 8.0, 25°C, recombinant CobA mutant F91Y); Salmonella enterica [Moore 2012]
- 0.05 s-1 for ATP (pH 8.0, 25°C, recombinant CobA mutant W93D); Salmonella enterica [Moore 2012]
- 0.05 s-1 for cob(I)alamin (pH 8.0, 25°C, recombinant CobA mutant F91Y); Salmonella enterica [Moore 2012]
- 0.05 s-1 for cob(I)alamin (pH 8.0, 25°C, recombinant CobA mutant W93A); Salmonella enterica [Moore 2012]
- 0.05 s-1 for cob(I)alamin (pH 8.0, 25°C, recombinant CobA mutant W93D); Salmonella enterica [Moore 2012]
- 0.05 s-1 for cob(II)alamin (mutant enzyme D110N, pH and temperature not specified in the publication); Listeria monocytogenes [Costa 2020]
- 0.06 s-1 for cob(I)alamin (at pH 7.0 and 37°C); Salmonella enterica [Moore 2014]
- 0.06 s-1 for cob(I)alamin (pH 7.0, 37°C, recombinant enzyme); Salmonella enterica [Buan 2006b]
- 0.06 s-1 for cob(II)alamin (mutant enzyme R200K, pH and temperature not specified in the publication); Listeria monocytogenes [Costa 2020]
- 0.07 s-1 for ATP (mutant enzyme D110N, pH and temperature not specified in the publication); Listeria monocytogenes [Costa 2020]
- 0.07 s-1 for ATP (pH 8.0, 25°C, recombinant CobA mutant W93H); Salmonella enterica [Moore 2012]
- 0.08 s-1 for ATP (pH 8.0, 25°C, recombinant CobA mutant F91W); Salmonella enterica [Moore 2012]
- 0.08 s-1 for ATP (pH 8.0, 25°C, recombinant wild-type CobA); Salmonella enterica [Moore 2012]
- 0.08 s-1 for cob(I)alamin (pH 8.0, 25°C, recombinant CobA mutant F91W); Salmonella enterica [Moore 2012]
- 0.08 s-1 for cob(I)alamin (pH 8.0, 25°C, recombinant CobA mutant W93H); Salmonella enterica [Moore 2012]
- 0.08 s-1 for cob(I)alamin (pH 8.0, 25°C, recombinant wild-type CobA); Salmonella enterica [Moore 2012]
- 0.096 s-1 for ATP (mutant D35E/R128K); Limosilactobacillus reuteri [Mera 2007]
- 0.1 s-1 for ATP (mutant enzyme R200K, pH and temperature not specified in the publication); Listeria monocytogenes [Costa 2020]
- 0.1 s-1 for ATP (pH 8.0, 25°C, recombinant CobA mutant W93Y); Salmonella enterica [Moore 2012]
- 0.11 s-1 for Cobalamin (pH 8.0, 70°C, mutant R124A, in presence of Mg2+); Thermoplasma acidophilum [Saridakis 2004]
- 0.11 s-1 for dATP; Thermoplasma acidophilum [Saridakis 2004]
- 0.11 s-1 for dATP (+/- 0.01); Thermoplasma acidophilum [Saridakis 2004]
- 0.11 s-1 for dATP (pH 8.0, 70°C, wild-type enzyme, in presence of Mg2+); Thermoplasma acidophilum [Saridakis 2004]
- 0.118 s-1 for ATP (mutant D35N); Limosilactobacillus reuteri [Mera 2007]
- 0.14 s-1 for ATP (pH 8.0, 70°C, mutant R124A, in presence of Mg2+); Thermoplasma acidophilum [Saridakis 2004]
- 0.17 s-1 for ATP (mutant enzyme K98Q, pH and temperature not specified in the publication); Listeria monocytogenes [Costa 2020]
- 0.18 s-1 for ATP (mutant enzyme E207Q, pH and temperature not specified in the publication); Listeria monocytogenes [Costa 2020]
- 0.18 s-1 for cob(II)alamin (mutant enzyme K98Q, pH and temperature not specified in the publication); Listeria monocytogenes [Costa 2020]
- 0.18 s-1 for Cobalamin (pH 8.0, 70°C, wild-type enzyme, in presence of Mg2+); Thermoplasma acidophilum [Saridakis 2004]
- 0.18 s-1 for hydroxocobalamin; Thermoplasma acidophilum [Saridakis 2004]
- 0.18 s-1 for hydroxocobalamin (+/- 0.01); Thermoplasma acidophilum [Saridakis 2004]
- 0.21 s-1 for cob(II)alamin (wild-type enzyme, pH and temperature not specified in the publication); Listeria monocytogenes [Costa 2020]
- 0.22 s-1 for cob(II)alamin (mutant enzyme E207Q, pH and temperature not specified in the publication); Listeria monocytogenes [Costa 2020]
- 0.23 s-1 for ATP; Thermoplasma acidophilum [Saridakis 2004]
- 0.23 s-1 for ATP (+/- 0.01); Thermoplasma acidophilum [Saridakis 2004]
- 0.23 s-1 for ATP (pH 8.0, 70°C, wild-type enzyme, in presence of Mg2+); Thermoplasma acidophilum [Saridakis 2004]
- 0.24 s-1 for ATP (wild-type enzyme, pH and temperature not specified in the publication); Listeria monocytogenes [Costa 2020]
- 0.26 s-1 for cob(II)alamin (mutant enzyme T88V, pH and temperature not specified in the publication); Listeria monocytogenes [Costa 2020]
- 0.27 s-1 for ATP (mutant enzyme T88V, pH and temperature not specified in the publication); Listeria monocytogenes [Costa 2020]
- 0.41 s-1 for ATP (mutant D35N/R128K); Limosilactobacillus reuteri [Mera 2007]
- 124.2 s-1 for ATP (mutant F83S); Homo sapiens [Fan 2008]
- 124.2 s-1 for cob(I)alamin (mutant F83S); Homo sapiens [Fan 2008]
- 137.4 s-1 for ATP (mutant T161I); Homo sapiens [Fan 2008]
- 137.4 s-1 for cob(I)alamin (mutant T161I); Homo sapiens [Fan 2008]
- 154.8 s-1 for ATP (mutant R76G); Homo sapiens [Fan 2008]
- 154.8 s-1 for cob(I)alamin (mutant R76G); Homo sapiens [Fan 2008]
- 166.2 s-1 for ATP (N-terminally octa-His tagged wild-type); Homo sapiens [Fan 2008]
- 166.2 s-1 for cob(I)alamin (N-terminally octa-His tagged wild-type); Homo sapiens [Fan 2008]
- 169.8 s-1 for ATP (mutant G97E); Homo sapiens [Fan 2008]
- 169.8 s-1 for ATP (mutant H183Y); Homo sapiens [Fan 2008]
- 169.8 s-1 for cob(I)alamin (mutant G97E); Homo sapiens [Fan 2008]
- 169.8 s-1 for cob(I)alamin (mutant H183Y); Homo sapiens [Fan 2008]
- 19.2 s-1 for ATP (mutant K78R); Homo sapiens [Fan 2008]
- 19.2 s-1 for cob(I)alamin (mutant K78R); Homo sapiens [Fan 2008]
- 243.6 s-1 for ATP (mutant C119Y); Homo sapiens [Fan 2008]
- 243.6 s-1 for cob(I)alamin (mutant C119Y); Homo sapiens [Fan 2008]
- 285 s-1 for ATP (native wild-type); Homo sapiens [Fan 2008]
- 285 s-1 for cob(I)alamin (native wild-type); Homo sapiens [Fan 2008]
- 29.4 s-1 for ATP (mutant G63E); Homo sapiens [Fan 2008]
- 29.4 s-1 for cob(I)alamin (mutant G63E); Homo sapiens [Fan 2008]
- 297.6 s-1 for ATP (C-terminally octa-His tagged wild-type); Homo sapiens [Fan 2008]
- 297.6 s-1 for cob(I)alamin (C-terminally octa-His tagged wild-type); Homo sapiens [Fan 2008]
- 31.8 s-1 for ATP (mutant D64G); Homo sapiens [Fan 2008]
- 31.8 s-1 for cob(I)alamin (mutant D64G); Homo sapiens [Fan 2008]
- 34.8 s-1 for ATP (mutant S126L); Homo sapiens [Fan 2008]
- 34.8 s-1 for cob(I)alamin (mutant S126L); Homo sapiens [Fan 2008]
- 43.8 s-1 for ATP (mutant D218N); Homo sapiens [Fan 2008]
- 43.8 s-1 for cob(I)alamin (mutant D218N); Homo sapiens [Fan 2008]
- 46.8 s-1 for ATP (mutant S68F); Homo sapiens [Fan 2008]
- 46.8 s-1 for cob(I)alamin (mutant S68F); Homo sapiens [Fan 2008]
- 48 s-1 for ATP (mutant G97R); Homo sapiens [Fan 2008]
- 48 s-1 for cob(I)alamin (mutant G97R); Homo sapiens [Fan 2008]
- 9 s-1 for ATP (mutant D35R/R128D, at subsaturating concentrations of 30 mM ATP and 0.02 mM cob(I)alamin); Limosilactobacillus reuteri [Mera 2007]
- for 2'-deoxy-ATP (kcat/KM: 3300 1/M*s); Limosilactobacillus reuteri [Mera 2007]
- for ATP (C-terminally octa-His tagged wild-type, kcat/KM is 0.67 per microM and min); Homo sapiens [Fan 2008]
- for ATP (N-terminally octa-His tagged wild-type, kcat/KM is 0.39 per microM and min); Homo sapiens [Fan 2008]
- for ATP (kcat/KM: 12000 1/M*s); Limosilactobacillus reuteri [Mera 2007]
- for ATP (mutant C119Y, kcat/KM is 0.29 per microM and min); Homo sapiens [Fan 2008]
- for ATP (mutant D218N, kcat/KM is 0.25 per microM and min); Homo sapiens [Fan 2008]
- for ATP (mutant D35E/R128K, kcat/KM: 23 1/M*s); Limosilactobacillus reuteri [Mera 2007]
- for ATP (mutant D35N, kcat/KM: 52 1/M*s); Limosilactobacillus reuteri [Mera 2007]
- for ATP (mutant D35N/R128K, kcat/KM: 32 1/M*s); Limosilactobacillus reuteri [Mera 2007]
- for ATP (mutant D35R/R128D, kcat/KM: 0.014 1/M*s, at subsaturating concentrations of 30 mM ATP and 0.02 mM cob(I)alamin); Limosilactobacillus reuteri [Mera 2007]
- for ATP (mutant D64G, kcat/KM is 0.026 per microM and min); Homo sapiens [Fan 2008]
- for ATP (mutant F83S, kcat/KM is 0.010 per microM and min); Homo sapiens [Fan 2008]
- for ATP (mutant G63E, kcat/KM is 0.039 per microM and min); Homo sapiens [Fan 2008]
- for ATP (mutant G97E, kcat/KM is 0.46 per microM and min); Homo sapiens [Fan 2008]
- for ATP (mutant G97R, kcat/KM is 0.039 per microM and min); Homo sapiens [Fan 2008]
- for ATP (mutant H183Y, kcat/KM is 0.28 per microM and min); Homo sapiens [Fan 2008]
- for ATP (mutant K78R, kcat/KM is 0.039 per microM and min); Homo sapiens [Fan 2008]
- for ATP (mutant R128K, kcat/KM: 1800 1/M*s); Limosilactobacillus reuteri [Mera 2007]
- for ATP (mutant R132K, kcat/KM: 39 1/M*s); Limosilactobacillus reuteri [Mera 2007]
- for ATP (mutant R76G, kcat/KM is 0.056 per microM and min); Homo sapiens [Fan 2008]
- for ATP (mutant S126L, kcat/KM is 0.007 per microM and min); Homo sapiens [Fan 2008]
- for ATP (mutant S129A, kcat/KM: 4500 1/M*s); Limosilactobacillus reuteri [Mera 2007]
- for ATP (mutant S68F, kcat/KM is 0.045 per microM and min); Homo sapiens [Fan 2008]
- for ATP (mutant T161I, kcat/KM is 0.46 per microM and min); Homo sapiens [Fan 2008]
- for ATP (native wild-type, kcat/KM is 0.69 per microM and min); Homo sapiens [Fan 2008]
- for cob(I)alamin (C-terminally octa-His tagged wild-type, kcat/KM is 3.10 per microM and min); Homo sapiens [Fan 2008]
- for cob(I)alamin (N-terminally octa-His tagged wild-type, kcat/KM is 1.75 per microM and min); Homo sapiens [Fan 2008]
- for cob(I)alamin (kcat/KM: 180000 1/M*s); Limosilactobacillus reuteri [Mera 2007]
- for cob(I)alamin (mutant C119Y, kcat/KM is 0.79 per microM and min); Homo sapiens [Fan 2008]
- for cob(I)alamin (mutant D218N, kcat/KM is 0.42 per microM and min); Homo sapiens [Fan 2008]
- for cob(I)alamin (mutant D35E/R128K, kcat/KM: 900 1/M*s); Limosilactobacillus reuteri [Mera 2007]
- for cob(I)alamin (mutant D35N, kcat/KM: 2800 1/M*s); Limosilactobacillus reuteri [Mera 2007]
- for cob(I)alamin (mutant D35N/R128K, kcat/KM: 3800 1/M*s); Limosilactobacillus reuteri [Mera 2007]
- for cob(I)alamin (mutant D35R/R128D, kcat/KM: 5.2 1/M*s, at subsaturating concentrations of 30 mM ATP and 0.02 mM cob(I)alamin); Limosilactobacillus reuteri [Mera 2007]
- for cob(I)alamin (mutant D64G, kcat/KM is 0.27 per microM and min); Homo sapiens [Fan 2008]
- for cob(I)alamin (mutant F83S, kcat/KM is 0.07 per microM and min); Homo sapiens [Fan 2008]
- for cob(I)alamin (mutant G63E, kcat/KM is 0.22 per microM and min); Homo sapiens [Fan 2008]
- for cob(I)alamin (mutant G97E, kcat/KM is 0.94 per microM and min); Homo sapiens [Fan 2008]
- for cob(I)alamin (mutant G97R, kcat/KM is 0.26 per microM and min); Homo sapiens [Fan 2008]
- for cob(I)alamin (mutant H183Y, kcat/KM is 0.40 per microM and min); Homo sapiens [Fan 2008]
- for cob(I)alamin (mutant K78R, kcat/KM is 0.14 per microM and min); Homo sapiens [Fan 2008]
- for cob(I)alamin (mutant R128K, kcat/KM: 12000 1/M*s); Limosilactobacillus reuteri [Mera 2007]
- for cob(I)alamin (mutant R132K, kcat/KM: 55 1/M*s); Limosilactobacillus reuteri [Mera 2007]
- for cob(I)alamin (mutant R76G, kcat/KM is 0.28 per microM and min); Homo sapiens [Fan 2008]
- for cob(I)alamin (mutant S126L, kcat/KM is 0.04 per microM and min); Homo sapiens [Fan 2008]
- for cob(I)alamin (mutant S129A, kcat/KM: 65000 1/M*s); Limosilactobacillus reuteri [Mera 2007]
- for cob(I)alamin (mutant S68F, kcat/KM is 0.42 per microM and min); Homo sapiens [Fan 2008]
- for cob(I)alamin (mutant T161I, kcat/KM is 0.85 per microM and min); Homo sapiens [Fan 2008]
- for cob(I)alamin (native wild-type, kcat/KM is 2.97 per microM and min); Homo sapiens [Fan 2008]
- for CTP (kcat/KM: 0.38 1/M*s); Limosilactobacillus reuteri [Mera 2007]
- for GTP (kcat/KM: 18 1/M*s); Limosilactobacillus reuteri [Mera 2007]
- for ITP (kcat/KM: 0.65 1/M*s); Limosilactobacillus reuteri [Mera 2007]
- for UTP (kcat/KM: 0.048 1/M*s); Limosilactobacillus reuteri [Mera 2007]

kcat/KM:
- 0.013 mM-1 s-1 for cob(II)alamin (mutant F112H, Co2+ assay); Limosilactobacillus reuteri [Mera 2009]
- 0.057 mM-1 s-1 for ATP (mutant F112H, Co2+ assay); Limosilactobacillus reuteri [Mera 2009]
- 0.083 mM-1 s-1 for cob(II)alamin (mutant F112Y, Co2+ assay); Limosilactobacillus reuteri [Mera 2009]
- 0.11 mM-1 s-1 for cob(II)alamin (mutant F112W, Co2+ assay); Limosilactobacillus reuteri [Mera 2009]
- 0.14 mM-1 s-1 for ATP (mutant F112H, Co+ assay); Limosilactobacillus reuteri [Mera 2009]
- 0.16 mM-1 s-1 for ATP (mutant F163A, Co2+ assay); Limosilactobacillus reuteri [Mera 2009]
- 0.17 mM-1 s-1 for ATP (mutant F112A, Co+ assay); Limosilactobacillus reuteri [Mera 2009]
- 0.2 mM-1 s-1 for cob(II)alamin (mutant F163A, Co2+ assay); Limosilactobacillus reuteri [Mera 2009]
- 0.25 mM-1 s-1 for ATP (mutant F112Y, Co2+ assay); Limosilactobacillus reuteri [Mera 2009]
- 0.26 mM-1 s-1 for ATP (wild type enzyme, pH and temperature not specified in the publication); Salmonella enterica [Pallares 2014]
- 0.3 mM-1 s-1 for ATP (pH 8.0, 25°C, recombinant CobA mutant W93F); Salmonella enterica [Moore 2012]
- 0.39 mM-1 s-1 for ATP (mutant F112W, Co2+ assay); Limosilactobacillus reuteri [Mera 2009]
- 0.4 mM-1 s-1 for cob(I)alamin (pH 8.0, 25°C, recombinant CobA mutant F91W/W93F); Salmonella enterica [Moore 2012]
- 0.47 mM-1 s-1 for cob(II)inamide (wild type enzyme, pH and temperature not specified in the publication); Salmonella enterica [Pallares 2014]
- 0.6 mM-1 s-1 for cob(I)alamin (pH 8.0, 25°C, recombinant CobA mutant W93Y); Salmonella enterica [Moore 2012]
- 0.8 mM-1 s-1 for cob(I)alamin (pH 8.0, 25°C, recombinant CobA mutant W93F); Salmonella enterica [Moore 2012]
- 0.9 mM-1 s-1 for ATP (pH 8.0, 25°C, recombinant CobA mutant F91W); Salmonella enterica [Moore 2012]
- 0.93 mM-1 s-1 for cob(II)alamin (mutant F187A, Co2+ assay); Limosilactobacillus reuteri [Mera 2009]
- 0.98 mM-1 s-1 for ATP (mutant F112W, Co+ assay); Limosilactobacillus reuteri [Mera 2009]
- 1.1 mM-1 s-1 for cob(II)alamin (mutant DELTAS183, Co2+ assay); Limosilactobacillus reuteri [Mera 2009]
- 1.4 mM-1 s-1 for ATP (mutant F112Y, Co+ assay); Limosilactobacillus reuteri [Mera 2009]
- 1.7 mM-1 s-1 for ATP (mutant DELTAS183, Co2+ assay); Limosilactobacillus reuteri [Mera 2009]
- 1.8 mM-1 s-1 for ATP (mutant F163A, Co+ assay); Limosilactobacillus reuteri [Mera 2009]
- 1.8 mM-1 s-1 for ATP (mutant F187A, Co2+ assay); Limosilactobacillus reuteri [Mera 2009]
- 10 mM-1 s-1 for ATP (pH 8.0, 25°C, recombinant wild-type CobA); Salmonella enterica [Moore 2012]
- 12 mM-1 s-1 for ATP (wild-type, Co+ assay); Limosilactobacillus reuteri [Mera 2009]
- 15 mM-1 s-1 for cob(I)alamin (mutant F112H, Co+ assay); Limosilactobacillus reuteri [Mera 2009]
- 160 mM-1 s-1 for cob(I)alamin (mutant F187A, Co+ assay); Limosilactobacillus reuteri [Mera 2009]
- 17 mM-1 s-1 for ATP (mutant F187A, Co+ assay); Limosilactobacillus reuteri [Mera 2009]
- 180 mM-1 s-1 for cob(I)alamin; Limosilactobacillus reuteri [Park 2008b]
- 180 mM-1 s-1 for cob(I)alamin (wild-type, Co+ assay); Limosilactobacillus reuteri [Mera 2009]
- 2 mM-1 s-1 for ATP (pH 8.0, 25°C, recombinant CobA mutant F91A); Salmonella enterica [Moore 2012]
- 2 mM-1 s-1 for ATP (pH 8.0, 25°C, recombinant CobA mutant F91W/W93F); Salmonella enterica [Moore 2012]
- 2.6 mM-1 s-1 for cob(I)alamin (mutant F112W, Co+ assay); Limosilactobacillus reuteri [Mera 2009]
- 20 mM-1 s-1 for ATP (pH 8.0, 25°C, recombinant CobA mutant W93A); Salmonella enterica [Moore 2012]
- 20 mM-1 s-1 for ATP (pH 8.0, 25°C, recombinant CobA mutant W93D); Salmonella enterica [Moore 2012]
- 20 mM-1 s-1 for cob(I)alamin (pH 8.0, 25°C, recombinant CobA mutant F91W); Salmonella enterica [Moore 2012]
- 20 mM-1 s-1 for cob(I)alamin (pH 8.0, 25°C, recombinant CobA mutant W93D); Salmonella enterica [Moore 2012]
- 20 mM-1 s-1 for cob(I)alamin (pH 8.0, 25°C, recombinant wild-type CobA); Salmonella enterica [Moore 2012]
- 200 mM-1 s-1 for ATP (pH 8.0, 25°C, recombinant CobA mutant F91Y); Salmonella enterica [Moore 2012]
- 210 mM-1 s-1 for cob(I)inamide; Limosilactobacillus reuteri [Park 2008b]
- 3 mM-1 s-1 for ATP (pH 8.0, 25°C, recombinant CobA mutant W93H); Salmonella enterica [Moore 2012]
- 3.1 mM-1 s-1 for cob(I)alamin (mutant F112Y, Co+ assay); Limosilactobacillus reuteri [Mera 2009]
- 3.6 mM-1 s-1 for cob(I)alamin (mutant F112A, Co+ assay); Limosilactobacillus reuteri [Mera 2009]
- 395 mM-1 s-1 for cob(I)alamin (mutant DELTAS183, Co+ assay); Limosilactobacillus reuteri [Mera 2009]
- 4 mM-1 s-1 for cob(I)alamin (pH 8.0, 25°C, recombinant CobA mutant F91A); Salmonella enterica [Moore 2012]
- 4 mM-1 s-1 for cob(I)alamin (pH 8.0, 25°C, recombinant CobA mutant W93A); Salmonella enterica [Moore 2012]
- 4.8 mM-1 s-1 for cob(II)alamin (wild-type, Co2+ assay); Limosilactobacillus reuteri [Mera 2009]
- 40 mM-1 s-1 for cob(I)alamin (pH 8.0, 25°C, recombinant CobA mutant W93H); Salmonella enterica [Moore 2012]
- 5 mM-1 s-1 for ATP (pH 8.0, 25°C, recombinant CobA mutant F91A/W93D); Salmonella enterica [Moore 2012]
- 5 mM-1 s-1 for cob(I)alamin (pH 8.0, 25°C, recombinant CobA mutant F91A/W93D); Salmonella enterica [Moore 2012]
- 5 mM-1 s-1 for cob(I)alamin (pH 8.0, 25°C, recombinant CobA mutant F91H); Salmonella enterica [Moore 2012]
- 5.5 mM-1 s-1 for ATP (wild-type, Co2+ assay); Limosilactobacillus reuteri [Mera 2009]
- 50 mM-1 s-1 for cob(I)alamin (pH 8.0, 25°C, recombinant CobA mutant F91Y); Salmonella enterica [Moore 2012]
- 6 mM-1 s-1 for ATP (pH 8.0, 25°C, recombinant CobA mutant F91H); Salmonella enterica [Moore 2012]
- 7 mM-1 s-1 for ATP (pH 8.0, 25°C, recombinant CobA mutant W93Y); Salmonella enterica [Moore 2012]
- 7.5 mM-1 s-1 for ATP (mutant DELTAS183, Co+ assay); Limosilactobacillus reuteri [Mera 2009]
- 79 mM-1 s-1 for cob(I)alamin (mutant F163A, Co+ assay); Limosilactobacillus reuteri [Mera 2009]

Specific activity:
- activities of recombinant truncated enzyme versions; Salmonella enterica [Johnson 2004]
- activity of mutant enzymes, overview; Salmonella enterica [Buan 2005]
- data for ATR inclusion bodies from the enzyme expressed in E. coli with no mitochondrial targeting sequence also available; Bos taurus [Leal 2003]
- nucleotide substrate specificty; Salmonella enterica [Buan 2006b]
- substantially reduced Vmax for mutants G63E, D64G, S68F, K78R, G97R and D218N; Homo sapiens [Fan 2008]
- wild-type kinetics by mutants G97E, C119Y, T161I, and H183Y; Homo sapiens [Fan 2008]
- 0.000125 µmol/min/mg (activity measured using washed ribosomes); Lactobacillus leichmannii [Beck 1980]
- 0.000125 µmol/min/mg (pH 8.0, 37°C); Lactobacillus leichmannii [Beck 1980]
- 0.0005 µmol/min/mg (in presence of 1 mM ATP, 20 mM NADH, 2 mM FMN, 0.5 mM hydroxycobalamin and NAD(P)H: flavin oxidoreductase, 1.5 mM MgCl2, 100 mM KCl, pH 6); Limosilactobacillus reuteri [St Maurice 2008]
- 0.001 µmol/min/mg (purified enzyme, pH 8.0); Methanosarcina mazei [Buan 2006a]
- 0.0061 µmol/min/mg (strain carrying the complementation plasmd eutT+, in vivo activity); Salmonella enterica subsp. enterica serovar Typhimurium [Buan 2004]
- 0.0061 µmol/min/mg (strain carrying the complementation plasmid eutT+, in vivo activity); Salmonella enterica [Buan 2004]
- 0.02 µmol/min/mg (purified recombinant enzyme); Salmonella enterica [Stich 2005b]
- 0.023 µmol/min/mg (reductant: PduS protein, specific activity of LrPduO using different electron sources for the adenosylation of cob(II)alamin); Limosilactobacillus reuteri [Mera 2010]
- 0.026 µmol/min/mg (reductant: PduS protein, specific activity of hATR using different electron sources for the adenosylation of cob(II)alamin); Homo sapiens [Mera 2010]
- 0.027 µmol/min/mg (purified recombinant GST-tagged mutant R191W); Homo sapiens [Zhang 2006]
- 0.034 µmol/min/mg (recombinant mutant R124F); Thermoplasma acidophilum [Saridakis 2004]
- 0.045 µmol/min/mg (reductant: NADPH-dependent ferredoxin protein reductase, specific activity of LrPduO using different electron sources for the adenosylation of cob(II)alamin); Limosilactobacillus reuteri [Mera 2010]
- 0.047 µmol/min/mg (bovine ATR containing mitochondrial targeting sequence, expressed in E. coli, soluble fraction); Bos taurus [Leal 2003]
- 0.047 µmol/min/mg (pH 8.0, 37°C); Bos taurus [Leal 2003]
- 0.053 µmol/min/mg (activity at final purification step); Salmonella enterica subsp. enterica serovar Typhimurium [Suh 1995]
- 0.053 µmol/min/mg (pH 8.0, 37°C); Salmonella enterica subsp. enterica serovar Typhimurium [Suh 1995]
- 0.061 µmol/min/mg (human ATR containing mitochondrial targeting sequence, expressed in E. coli and forming inclusion bodies); Homo sapiens [Leal 2003]
- 0.061 µmol/min/mg (pH 8.0, 37°C); Homo sapiens [Leal 2003]
- 0.072 µmol/min/mg (reductant: NADPH-dependent ferredoxin protein reductase, specific activity of hATR using different electron sources for the adenosylation of cob(II)alamin); Homo sapiens [Mera 2010]
- 0.089 µmol/min/mg (in the presence of cobalamin as substrate); Pseudomonas denitrificans (nom. rej.) [Debussche 1991]
- 0.089 µmol/min/mg (pH 8.0, 30°C); Pseudomonas denitrificans (nom. rej.) [Debussche 1991]
- 0.089 µmol/min/mg (purified recombinant GST-tagged wild-type enzyme); Homo sapiens [Zhang 2006]
- 0.091 µmol/min/mg (purified recombinant full length wild-type enzyme, in absence of Mg2+); Salmonella enterica [Johnson 2004]
- 0.098 µmol/min/mg (human ATR with no mitochondrial targeting sequence, expressed in E. coli and forming inclusion bodies); Homo sapiens [Leal 2003]
- 0.098 µmol/min/mg (pH 8.0, 37°C); Homo sapiens [Leal 2003]
- 0.13 µmol/min/mg (in the presence of cobyrinic acid a,c-diamide as substrate); Pseudomonas denitrificans (nom. rej.) [Debussche 1991]
- 0.13 µmol/min/mg (pH 8.0, 30°C); Pseudomonas denitrificans (nom. rej.) [Debussche 1991]
- 0.14 µmol/min/mg (in the presence of cobyric acid as substrate); Pseudomonas denitrificans (nom. rej.) [Debussche 1991]
- 0.14 µmol/min/mg (pH 8.0, 30°C); Pseudomonas denitrificans (nom. rej.) [Debussche 1991]
- 0.14 µmol/min/mg (reductant: dihydroflavin, specific activity of LrPduO using different electron sources for the adenosylation of cob(II)alamin); Limosilactobacillus reuteri [Mera 2010]

Enzyme: EC 2.5.1.17: cob(I)yrinic acid a,c-diamide adenosyltransferase.

References:
[Beck 1980] Beck, W.S. Ribosome-associated vitamin B12s adenosylating enzyme of Lactobacillus leichmannii (1980), Methods Enzymol., 67, 41-56.
[Debussche 1991] Debussche, L.; Couder, M.; Thibaut, D.; Cameron, B.; Crouzet, J.; Blanche, F. Purification and partial characterization of Cob(I)alamin adenosyltransferase from Pseudomonas denitrificans (1991), J. Bacteriol., 173, 6300-6302.
[Sato 1984] Sato, K.; Nakashima, T.; Shimizu, S. Assay, purification and characterization of cob(I)alamin adenosyltransferase of Protaminobacter ruber (1984), J. Nutr. Sci. Vitaminol., 30, 405-413.
[Suh 1995] Suh, S.J.; Escalante-Semerena, J.C. Purification and initial characterization of the ATP:corrinoid adenosyltransferase encoded by the cobA gene of Salmonella typhimurium (1995), J. Bacteriol., 177, 921-925.
[Leal 2003] Leal, N.A.; Park, S.D.; Kima, P.E.; Bobik, T.A. Identification of the human and bovine ATP:Cob(I)alamin adenosyltransferase cDNAs based on complementation of a bacterial mutant (2003), J. Biol. Chem., 278, 9227-9234.
[Saridakis 2004] Saridakis, V.; Yakunin, A.F.; Xu, X.; Anandakumar, P.; Pennycooke, M.; Gu, J.; Cheung, F.; Lew, J.M.; Sanishvili, N.; Joachimiak, A.; Arrowsmith, C.H.; Edwards, A.M.; Christendat, D. The structural basis for methylmalonic aciduria. The crystal structure of archaeal ATP:cobalamin adenosyltransferase (2004), J. Biol. Chem., 279, 23646-23653.
[Stich 2005b] Stich, T.A.; Buan, N.R.; Escalante-Semerena, J.C.; Brunold, T.C. Spectroscopic and computational studies of the ATP:corrinoid adenosyltransferase (CobA) from Salmonella enterica: insights into the mechanism of adenosylcobalamin biosynthesis (2005), J. Am. Chem. Soc., 127, 8710-8719.
[Buan 2004] Buan, N.R.; Suh, S.J.; Escalante-Semerena, J.C. The eutT gene of Salmonella enterica encodes an oxygen-labile, metal-containing ATP:corrinoid adenosyltransferase enzyme (2004), J. Bacteriol., 186, 5708-5714.
[Johnson 2004] Johnson, C.L.; Buszko, M.L.; Bobik, T.A. Purification and initial characterization of the Salmonella enterica PduO ATP:Cob(I)alamin adenosyltransferase (2004), J. Bacteriol., 186, 7881-7887.
[Buan 2006a] Buan, N.R.; Rehfeld, K.; Escalante-Semerena, J.C. Studies of the CobA-type ATP:Co(I)rrinoid adenosyltransferase enzyme of Methanosarcina mazei strain Go1 (2006), J. Bacteriol., 188, 3543-3550.
[Buan 2005] Buan, N.R.; Escalante-Semerena, J.C. Computer-assisted docking of flavodoxin with the ATP:Co(I)rrinoid adenosyltransferase (CobA) enzyme reveals residues critical for protein-protein interactions but not for catalysis (2005), J. Biol. Chem., 280, 40948-40956.
[Buan 2006b] Buan, N.R.; Escalante-Semerena, J.C. Purification and initial biochemical characterization of ATP:Cob(I)alamin adenosyltransferase (EutT) enzyme of Salmonella enterica (2006), J. Biol. Chem., 281, 16971-16977.
[St.Maurice 2007] St.Maurice, M.; Mera, P.E.; Taranto, M.P.; Sesma, F.; Escalante-Semerena, J.C.; Rayment, I. Structural characterization of the active site of the PduO-type ATP:Co(I)rrinoid adenosyltransferase from Lactobacillus reuteri (2007), J. Biol. Chem., 282, 2596-2605.
[Zhang 2006] Zhang, J.; Dobson, C.M.; Wu, X.; Lerner-Ellis, J.; Rosenblatt, D.S.; Gravel, R.A. Impact of cblB mutations on the function of ATP:cob(I)alamin adenosyltransferase in disorders of vitamin B12 metabolism (2006), Mol. Genet. Metab., 87, 315-322.
[Mera 2007] Mera, P.E.; St Maurice, M.; Rayment, I.; Escalante-Semerena, J.C. Structural and functional analyses of the human-type corrinoid adenosyltransferase (PduO) from Lactobacillus reuteri (2007), Biochemistry, 46, 13829-13836.
[Fan 2008] Fan, C.; Bobik, T.A. Functional characterization and mutation analysis of human ATP:Cob(I)alamin adenosyltransferase (2008), Biochemistry, 47, 2806-2813.
[St Maurice 2008] St Maurice, M.; Mera, P.; Park, K.; Brunold, T.C.; Escalante-Semerena, J.C.; Rayment, I. Structural characterization of a human-type corrinoid adenosyltransferase confirms that coenzyme B12 is synthesized through a four-coordinate intermediate (2008), Biochemistry, 47, 5755-5766.
[Park 2008b] Park, K.; Mera, P.; Escalante-Semerena, J.; Brunold, T. Kinetic and spectroscopic studies of the ATP:corrinoid adenosyltransferase PduO from Lactobacillus reuteri: Substrate specificity and insights into the mechanism of Co(II)corrinoid reduction (2008), Biochemistry, 47, 9007-9015.
[Mera 2009] Mera, P.; Maurice, M.; Rayment, I.; Escalante-Semerena, J. Residue Phe112 of the human-type corrinoid adenosyltransferase (PduO) enzyme of lactobacillus reuteri is critical to the formation of the four-coordinate Co(II) corrinoid substrate and to the activity of the enzyme (2009), Biochemistry, 48, 3138-3145.
[Mera 2010] Mera, P.; Escalante-Semerena, J. Dihydroflavin-driven adenosylation of 4-coordinate Co(II) corrinoids: are cobalamin reductases enzymes or electron transfer proteins? (2010), J. Biol. Chem., 285, 2911-2917.
[Moore 2012] Moore, T.C.; Newmister, S.A.; Rayment, I.; Escalante-Semerena, J.C. Structural insights into the mechanism of four-coordinate Cob(II)alamin formation in the active site of the Salmonella enterica ATP:Co(I)rrinoid adenosyltransferase enzyme: critical role of residues Phe91 and Trp93 (2012), Biochemistry, 51, 9647-9657.
[Pallares 2014] Pallares, I.G.; Moore, T.C.; Escalante-Semerena, J.C.; Brunold, T.C. Spectroscopic studies of the Salmonella enterica adenosyltransferase enzyme SeCobA: molecular-level insight into the mechanism of substrate Cob(II)alamin activation (2014), Biochemistry, 53, 7969-7982.
[Moore 2014] Moore, T.C.; Mera, P.E.; Escalante-Semerena, J.C. The EutT enzyme of Salmonella enterica is a unique ATP:Cob(I)alamin adenosyltransferase metalloprotein that requires ferrous ions for maximal activity (2014), J. Bacteriol., 196, 903-910.
[Costa 2020] Costa, F.G.; Greenhalgh, E.D.; Brunold, T.C.; Escalante-Semerena, J.C. Mutational and functional analyses of substrate binding and catalysis of the Listeria monocytogenes EutT ATP Co(I)rrinoid adenosyltransferase (2020), Biochemistry, 59, 1124-1136 .